Reaction: H(+) + N-Terminal amino acid + Peptide-with-C-terminal-Lysine = Peptide-containing-Lysine + H2O
Mass and charge balanced.
Compounds:
- H(+) (MNXM1; mnx:PROTON), H, charge 1, SMILES [H+]
- N-Terminal amino acid (MNXM729030; keggC:C01076), C2H3NO*2, charge 0, SMILES [*]C(=O)[C@H]([*])N
- Peptide-with-C-terminal-Lysine (MNXM744206; seedM:cpd36292), C8H16N3O3*2, charge 1, SMILES [*][NH2+][C@@H]([*])C(=O)N[C@@H](CCCC[NH3+])C(=O)[O-]
- Peptide-containing-Lysine (MNXM744195; seedM:cpd36257), C10H18N4O3*4, charge 2, SMILES [*][NH2+][C@@H]([*])C(=O)N[C@@H](CCCC[NH3+])C(=O)N[C@@H]([*])C([*])=O
- H2O (WATER; mnx:WATER), H2O, charge 0, SMILES [H]O[H]

The same reaction in each source database:
- ModelSEED: H2O + Peptide-containing-Lysine = N-Terminal amino acid + Peptide-with-C-terminal-Lysine

Names: gingipain K
EC numbers: 3.4.22.47 (gingipain K)
Source identifiers: ModelSEED rxn46679
MetaNetX MNXR187010
